A human signalling or metabolic network element (an asterisk marks a variant)

Definition
Adenine -- XDH -> 2,8-DHA

Steps
1) Adenine is converted or moved to 2,8-DHA (2, 8-Dihydroxyadenine) by XDH.

Metabolites
  Adenine (C00147)
  2,8-Dihydroxyadenine (C22500)

Genes
  XDH; xanthine dehydrogenase (GeneID 7498)

The network described above: APRT deficiency in adenine metabolism
KEGG network element N01420, Homo sapiens
Type: Reference

Network maps
  Purine salvage pathway (nt06027)

Pathways
  Purine metabolism (hsa00230)

References
  Yamaguchi S et al. [A Case Report of 2,8-Dihydroxyadenine Stone]. Hinyokika Kiyo 61:279-83 (2015)
